hirugen
organism not stated, Comparative Toxicogenomics Database, MeSH C062510

Interactions in context:
- hirugen binds to and affects the activity of F2 protein (PMID 21714536)
